RAD54L (Homo sapiens): relations recorded in Comparative Toxicogenomics Database
This database curates links between chemicals and genes. Its gene-to-gene pairs are inferred by rule, often only because both genes are linked to the same chemical, so the cited papers may not show a direct effect.

RAD54L has its expression controlled by BRCA1 [PMID 16417649].
RAD54L is affected by 2,2',5,5'-tetrachlorobiphenyl [PMID 36804509]; 2,3,7,8-tetrachlorodibenzodioxine [PMID 16714409, 21570461, 21802500, 22574217]; AM-251 [PMID 16500647]; Aflatoxin B2 alpha [PMID 30157460]; Arsenic [PMID 25304211]; Biflorin [PMID 27079618]; Copper [PMID 20971185]; Enterolactone [PMID 19167446]; MeIQx [PMID 20816883]; N(alpha)-methyl-L-tryptophan [PMID 31054353]; N-acetyl-L-cysteine [PMID 35430258]; Resveratrol [PMID 19167446]; Vincristine [PMID 23649840]; Zinc deficiency [PMID 16979875]; aflatoxin B1 [PMID 20106945, 22100608, 30157460]; all-trans-retinoic acid [PMID 33167477]; antimycin A [PMID 35430258]; aristolochic acid A [PMID 33212167]; benzo[a]pyrene [PMID 20064835, 20713471, 21802500, 27901495, 30157460, 32234424]; benzo[e]pyrene [PMID 30157460]; bis(2-chloroethyl) sulfide [PMID 19778212, 25102026]; bisphenol A [PMID 25181051, 29275510, 34947998]; calcitriol [PMID 21592394]; cannabidiol [PMID 36519830]; copper(II) sulfate [PMID 19549813].
RAD54L is affected by coumestrol [PMID 19167446]; dioxygen [PMID 26516004]; etoposide [PMID 16417649]; geraniol [PMID 27683099]; lead(0) [PMID 28903495]; methapyrilene [PMID 30157460]; niclosamide [PMID 28284560]; paracetamol [PMID 22230336, 33387578]; perfluorooctanoic acid [PMID 36326898]; phorbol 13-acetate 12-myristate [PMID 16979875]; polychlorobiphenyl [PMID 21334430]; propanal [PMID 26079696]; quercetin [PMID 21632981]; silicon dioxide [PMID 23806026]; sodium arsenite [PMID 28589171, 29301061, 29361514, 34032870]; sunitinib [PMID 31533062]; testosterone [PMID 21592394]; thapsigargin [PMID 22378314]; troglitazone [PMID 19140230]; tunicamycin [PMID 22378314].